6-[3-hydroxy-2-(3,5,7-trioxononanoyl)phenyl]-3,5-dioxohexanoate (cpd35966) in ModelSEED biochemistry

formula C21H21O9, charge -1, mass 417.391; SMILES CCC(=O)CC(=O)CC(=O)CC(=O)c1c(O)cccc1CC(=O)CC(=O)CC(=O)[O-]; InChIKey FEZACAATIBBDPS-UHFFFAOYSA-M

MetaCyc CPD-19288

Formed in:
- 9-hydroxy-3,5,7,11,13,15,17,19-octaoxohenicosanoyl-[acp] <=> H2O + H+ + Polyketide-ACP-Proteins + 6-[3-hydroxy-2-(3,5,7-trioxononanoyl)phenyl]-3,5-dioxohexanoate (rxn42556)
Consumed in:
- 6-[3-hydroxy-2-(3,5,7-trioxononanoyl)phenyl]-3,5-dioxohexanoate => 2 H2O + H+ + 12-Deoxyaklanonic acid (rxn44186)